Organism: Mycolicibacterium smegmatis (strain ATCC 700084 / mc(2)155) (Mycobacterium smegmatis)

Member: 3-(3-hydroxy-phenyl)propionate/3-hydroxycinnamic acid hydroxylase, gene mhpA (MSMEG_4866), UniProt A0R1T4, EC 1.14.13.127
  3-(3-hydroxyphenyl)propanoate + NADH + O2 + H(+) = 3-(2,3-dihydroxyphenyl)propanoate + NAD(+) + H2O [RHEA:24785]
  (2E)-3-(3-hydroxyphenyl)prop-2-enoate + NADH + O2 + H(+) = (2E)-3-(2,3-dihydroxyphenyl)prop-2-enoate + NAD(+) + H2O [RHEA:27846]
  Cofactors: FAD
  Function: Catalyzes the insertion of one atom of molecular oxygen into position 2 of the phenyl ring of 3-(3-hydroxyphenyl)propionate (3-HPP) and hydroxycinnamic acid (3HCI).
  Evidence for the pathway: by sequence model
Member: 2,3-dihydroxyphenylpropionate/2,3-dihydroxicinnamic acid 1,2-dioxygenase, gene mhpB (MSMEG_4865), UniProt A0R1T3, EC 1.13.11.16
  3-(2,3-dihydroxyphenyl)propanoate + O2 = (2Z,4E)-2-hydroxy-6-oxonona-2,4-dienedioate + H(+) [RHEA:23840]
  (2E)-3-(2,3-dihydroxyphenyl)prop-2-enoate + O2 = (2Z,4E,7E)-2-hydroxy-6-oxonona-2,4,7-trienedioate + H(+) [RHEA:25054]
  Cofactors: Fe(2+)
  Evidence for the pathway: by sequence model

Pathway: 3-phenylpropanoate degradation (aromatic compound metabolism) in Mycolicibacterium smegmatis (strain ATCC 700084 / mc(2)155) (Mycobacterium smegmatis).
